Pathway figure: Anti-inflammatory effects of chamuangone in lipopolysaccharide-induced murine (Mus musculus) RAW264
Paper: Prediction of ADMET profile and anti-inflammatory potential of chamuangone. Sompot Jantarawong, et al. Sci Rep. 2025;15(NA). PMC11757730, F7
Text mining of the figure suggests these Homo sapiens genes: CHM, MYD88, TLR4

Caption: Anti-inflammatory effects of chamuangone in lipopolysaccharide-induced murine (Mus musculus) RAW264.7 macrophages. The circle labeled with “P” represents the phosphate group. Black arrows denote the sequences of the corresponding signaling pathway, red rectangles represent the locations of chamuangone, and red down arrows indicate suppression of the corresponding molecules confirmed in vitro. CHM: chamuangone. COX-2: cyclooxygenase-2. IκBα: IκB inhibitor α. IKK: IκB kinase. IL-6: interleukin-6. iNOS: inducible nitric oxide synthase. LPS: lipopolysaccharide. MAPK: mitogen-activated protein kinase. MD-2: myeloid differentiation factor 2. MyD88: myeloid differentiation primary-response protein 88. NEMO: NF-κB essential modifier. NF-κB: nuclear factor kappa-light-chain-enhancer of activated B cells. NO: nitric oxide. PDB: Protein Data Bank. p-p65: phosphorylated p65. TLR4: Toll-like receptor 4. TNF-α: tumor necrosis factor α. TNFR1: tumor necrosis factor receptor 1
